MNXR156224: CDP-ethanolamine: diacylglycerol ethanolamine phosphotransferase (16:1(9Z)/16:1(9Z))

Reaction: CMP (MNXM1103302) + H(+) (MNXM1) + Phosphatidylethanolamine (dihexadec-9enoyl, n-C16:1) (MNXM739592) = CDP-ethanolamine (MNXM1103456) + 1,2-Diacyl-sn-glycerol (dihexadec-9-enoyl, n-C16:1) (MNXM3774)
Mass and charge balanced.
Compounds:
- CMP (MNXM1103302; chebi:60377), C9H12N3O8P, charge -2, SMILES NC1=NC(=O)N([C@@H]2O[C@H](COP(=O)([O-])[O-])[C@@H](O)[C@H]2O)C=C1
- H(+) (MNXM1; mnx:PROTON), H, charge 1, SMILES [H+]
- Phosphatidylethanolamine (dihexadec-9enoyl, n-C16:1) (MNXM739592; biggM:pe161), C37H70NO8P, charge 0, SMILES CCCCCCC=CCCCCCCCC(=O)OCC(COP(=O)([O-])OCC[NH3+])OC(=O)CCCCCCCC=CCCCCCC
- CDP-ethanolamine (MNXM1103456; chebi:57876), C11H19N4O11P2, charge -1, SMILES NC1=NC(=O)N([C@@H]2O[C@H](COP(=O)([O-])OP(=O)([O-])OCC[NH3+])[C@@H](O)[C@H]2O)C=C1
- 1,2-Diacyl-sn-glycerol (dihexadec-9-enoyl, n-C16:1) (MNXM3774; biggM:12dgr161), C35H64O5, charge 0, SMILES CCCCCCC=CCCCCCCCC(=O)OCC(CO)OC(=O)CCCCCCCC=CCCCCCC

The same reaction in each source database:
- BiGG ETHAPT_HDE_HDE_c (CDP-ethanolamine: diacylglycerol ethanolamine phosphotransferase (16:1(9Z)/16:1(9Z))): CMP C9H12N3O8P + H+ + Phosphatidylethanolamine (dihexadec-9enoyl, n-C16:1) = 1,2-Diacyl-sn-glycerol (dihexadec-9-enoyl, n-C16:1) + CDPethanolamine C11H19N4O11P2
